Pathway figure: Integrated metabolic pathway diagram and differential metabolite profile of partial metabolism in EL during SSF with Lactiplantibacillus plantarum and Bacillus subtilis co-cultures
Paper: Mixed-microbe solid-state fermentation modulates the physicochemical and aroma profiles of Eucommia ulmoides leaf. Bingnan Gu, et al. Front Microbiol. 2026 May 29;17(NA). PMC13260309, F6

Caption: Integrated metabolic pathway diagram and differential metabolite profile of partial metabolism in EL during SSF with Lactiplantibacillus plantarum and Bacillus subtilis co-cultures. Red indicates upregulation of metabolites, blue indicates downregulation
